Protoporphyrin-IX biosynthesis in Parasynechococcus marenigrum (strain WH8102)

Class: Porphyrin-containing compound metabolism

Sub-pathway: 5-aminolevulinate from L-glutamyl-tRNA(Glu)
Step 1 of 2: Glutamyl-tRNA reductase, gene hemA (SYNW1117), UniProt Q7U769, EC 1.2.1.70
  (S)-4-amino-5-oxopentanoate + tRNA(Glu) + NADP(+) = L-glutamyl-tRNA(Glu) + NADPH + H(+) [RHEA:12344]
  Function: Catalyzes the NADPH-dependent reduction of glutamyl-tRNA(Glu) to glutamate 1-semialdehyde (GSA).
  Evidence for the pathway: by sequence model
Step 2 of 2: Glutamate-1-semialdehyde 2,1-aminomutase, gene hemL (SYNW1809), UniProt Q7U598, EC 5.4.3.8
  (S)-4-amino-5-oxopentanoate = 5-aminolevulinate [RHEA:14265]
  Cofactors: pyridoxal 5'-phosphate
  Location: Cytoplasm
  Evidence for the pathway: by sequence model

Sub-pathway: coproporphyrinogen-III from 5-aminolevulinate
Step 2 of 4: Porphobilinogen deaminase, gene hemC (SYNW1785), UniProt Q7U5C2, EC 2.5.1.61
  4 porphobilinogen + H2O = hydroxymethylbilane + 4 NH4(+) [RHEA:13185]
  Cofactors: dipyrromethane
  Evidence for the pathway: by sequence model
Step 4 of 4: Uroporphyrinogen decarboxylase, gene hemE (SYNW1495), UniProt Q7U645, EC 4.1.1.37
  uroporphyrinogen III + 4 H(+) = coproporphyrinogen III + 4 CO2 [RHEA:19865]
  Location: Cytoplasm
  Function: Catalyzes the decarboxylation of four acetate groups of uroporphyrinogen-III to yield coproporphyrinogen-III.
  Evidence for the pathway: by sequence model

Sub-pathway: protoporphyrinogen-IX from coproporphyrinogen-III (O2 route)
Step 1 of 1: Oxygen-dependent coproporphyrinogen-III oxidase, gene hemF (SYNW2040), UniProt Q7U4M7, EC 1.3.3.3
  coproporphyrinogen III + O2 + 2 H(+) = protoporphyrinogen IX + 2 CO2 + 2 H2O [RHEA:18257]
  Cofactors: a divalent metal cation
  Location: Cytoplasm
  Function: Involved in the heme and chlorophyll biosynthesis. Catalyzes the aerobic oxidative decarboxylation of propionate groups of rings A and B of coproporphyrinogen-III to yield the vinyl groups in protoporphyrinogen-IX.
  Evidence for the pathway: by sequence model
